DUSP29 (Homo sapiens): relations recorded in HumanCyc
The pairs below are inferred automatically from reactions and complexes. Any citations are for those, not for the pair itself.

DUSP29 catalyses a step that precedes the step catalysed by GALNT1 [PMID 7592619, 8690719]; GALNT10; GALNT11; GALNT12; GALNT13; GALNT14; GALNT15; GALNT16; GALNT17; GALNT18; GALNT2; GALNT3; GALNT4; GALNT5; GALNT6; GALNT7; GALNT8; GALNT9; GALNTL6; OGT [PMID 2137449]; SELENOO [PMID 30270044]; TPST1 [PMID 9501187]; TPST2.